luteolin-7-O-glucuronide
Mus musculus, Comparative Toxicogenomics Database, MeSH C456096

Luteolin-7-O-glucuronide results in increased expression of mRNA:
- Gclc, Hmox1, Nqo1 (PMID 32187984)

Interactions in context:
- luteolin-7-O-glucuronide inhibits the reaction [Lipopolysaccharides results in increased expression of CCL2 mRNA] (PMID 27170112)
- luteolin-7-O-glucuronide inhibits the reaction [Lipopolysaccharides results in increased expression of CCL3 mRNA] (PMID 27170112)
- luteolin-7-O-glucuronide inhibits the reaction [Lipopolysaccharides results in increased expression of CCL5 mRNA] (PMID 27170112)
- luteolin-7-O-glucuronide promotes the reaction [Lipopolysaccharides results in increased expression of HMOX1 protein] (PMID 32187984)
- luteolin-7-O-glucuronide inhibits the reaction [Lipopolysaccharides results in increased expression of IL1B mRNA] (PMID 27170112, 32187984)
- luteolin-7-O-glucuronide inhibits the reaction [Lipopolysaccharides results in increased expression of IL6 mRNA] (PMID 27170112, 32187984)
- luteolin-7-O-glucuronide inhibits the reaction [Lipopolysaccharides results in increased expression of JUNB mRNA] (PMID 27170112)
- luteolin-7-O-glucuronide inhibits the reaction [Lipopolysaccharides results in increased phosphorylation of MAP3K7 protein] (PMID 32187984)
- luteolin-7-O-glucuronide promotes the reaction [Lipopolysaccharides results in increased expression of NFE2L2 protein] (PMID 32187984)
- luteolin-7-O-glucuronide inhibits the reaction [Lipopolysaccharides results in increased expression of NFKB1 mRNA] (PMID 27170112)
- luteolin-7-O-glucuronide inhibits the reaction [Lipopolysaccharides results in increased phosphorylation of and results in increased degradation of NFKBIA protein] (PMID 32187984)
- luteolin-7-O-glucuronide inhibits the reaction [Lipopolysaccharides results in increased expression of NOS2 mRNA] (PMID 32187984)
- luteolin-7-O-glucuronide inhibits the reaction [Lipopolysaccharides results in increased expression of PTGS2 mRNA] (PMID 32187984)
- luteolin-7-O-glucuronide inhibits the reaction [Lipopolysaccharides results in increased expression of TNF mRNA] (PMID 32187984)

Effects on cell and tissue processes:
- luteolin-7-O-glucuronide inhibits the reaction [[Lipopolysaccharides results in increased nitric oxide production involved in inflammatory response] which results in increased abundance of Nitric Oxide], in RAW 264.7 Cells (PMID 32187984)
- luteolin-7-O-glucuronide inhibits the reaction [Lipopolysaccharides results in increased positive regulation of inflammatory response], in RAW 264.7 Cells (PMID 27170112)
- luteolin-7-O-glucuronide inhibits the reaction [Lipopolysaccharides results in increased positive regulation of JNK cascade], in RAW 264.7 Cells (PMID 32187984)
- luteolin-7-O-glucuronide inhibits the reaction [Lipopolysaccharides results in increased positive regulation of NIK/NF-kappaB signaling], in RAW 264.7 Cells (PMID 32187984)
- luteolin-7-O-glucuronide inhibits the reaction [Lipopolysaccharides results in increased positive regulation of p38MAPK cascade], in RAW 264.7 Cells (PMID 32187984)
- luteolin-7-O-glucuronide inhibits the reaction [Lipopolysaccharides results in increased production of molecular mediator involved in inflammatory response], in RAW 264.7 Cells (PMID 27170112)
